PRDM14 (PR/SET domain 14)
Homo sapiens, CollecTRI2

Regulator class: DNA-binding transcription factor
Content: signed links from curated resources and from text mining of abstracts (ExTRI2); counts in brackets are statements of an increase or a decrease

Activated targets (10):
- BBC3 (BCL2 binding component 3): ExTRI2 (2 up, 0 down); PMID 25233927
- CALM2 (calmodulin 2): ExTRI2 (2 up, 0 down); PMID 34990589
- FYN (FYN proto-oncogene, Src family tyrosine kinase): ExTRI2; PMID 28498896
- HES1 (hes family bHLH transcription factor 1): ExTRI2; PMID 24046360
- MMP1 (matrix metallopeptidase 1): ExTRI2; PMID 25635434
- MYC (MYC proto-oncogene, bHLH transcription factor): ExTRI2; PMID 24046360
- PMAIP1 (phorbol-12-myristate-13-acetate-induced protein 1): ExTRI2 (2 up, 0 down); PMID 25233927
- POU5F1 (POU class 5 homeobox 1): ExTRI2, TRRUST, SIGNOR, GEREDB, NTNU Curated, DoRothEA_A (4 up, 0 down); PMID 20953172
- SLC2A1 (solute carrier family 2 member 1): ExTRI2 (2 up, 0 down); PMID 34990589
- STAT3 (signal transducer and activator of transcription 3): ExTRI2; PMID 36300005

Repressed targets (9):
- DIO3 (iodothyronine deiodinase 3): ExTRI2; PMID 24552707
- DLK1 (delta like non-canonical Notch ligand 1): ExTRI2; PMID 24552707
- DNMT3A (DNA methyltransferase 3 alpha): ExTRI2; PMID 29487849
- DNMT3B (DNA methyltransferase 3 beta): ExTRI2; PMID 23850245, 27213595
- DNMT3L (DNA methyltransferase 3 like): ExTRI2 (0 up, 2 down); PMID 27213595, 29912180
- HOXA1 (homeobox A1): ExTRI2 (0 up, 2 down); PMID 29471045
- RLIM (ring finger protein, LIM domain interacting): ExTRI2; PMID 24268575
- SOCS3 (suppressor of cytokine signaling 3): ExTRI2; PMID 36300005
- ZEB1 (zinc finger E-box binding homeobox 1): ExTRI2; PMID 23280602

Targets with no sign in the literature, given a positive sign by the database's default rules (2):
- NOTCH1 (notch receptor 1): ExTRI2; PMID 27106930
- TIMP1 (TIMP metallopeptidase inhibitor 1): ExTRI2; PMID 27693212, 25635434
